gibberellin A1 (cpd40020) in ModelSEED biochemistry

formula C19H23O6, charge -1; SMILES C=C1C[C@]23C[C@@]1(O)CC[C@H]2[C@@]12CC[C@H](O)[C@@](C)(C(=O)O1)[C@H]2[C@@H]3C(=O)[O-]; InChIKey JLJLRLWOEMWYQK-OBDJNFEBSA-M

Synonyms: (1R,2R,5S,8S,9S,10R,11S,12S)-5,12-dihydroxy-11-methyl-6-methylidene-16-oxo-15-oxapentacyclo[9.3.2.1(5,8).0(1,10).0(2,8)]heptadecane-9-carboxylate; 2beta,7alpha-dihydroxy-1beta-methyl-8-methylidene-13-oxo-4a,1alpha-epoxymethano-4aalpha,4bbeta-gibbane-10beta-carboxylate

ChEBI 58524

Formed in:
- O2 + 2-Oxoglutarate + gibberellin A20 => CO2 + Succinate + gibberellin A1 (rxn48599)
Consumed in:
- O2 + 2-Oxoglutarate + gibberellin A1 => CO2 + Succinate + gibberellin A8 (rxn48946)
- S-Adenosyl-L-methionine + gibberellin A1 <=> S-Adenosyl-homocysteine + O-methyl gibberellin A1 (rxn50468)